Pathway figure: Mode of action of ethylene during panicle development and grain filling
Paper: Phytohormone-Mediated Molecular Mechanisms Involving Multiple Genes and QTL Govern Grain Number in Rice. Priyanka Deveshwar, et al. Front Genet. 2020;11:586462. PMC7689023, F6

Caption: Mode of action of ethylene during panicle development and grain filling. The model summarizes the role of ethylene-related factors (pink hexagons) in the regulation of panicle development and grain filling. Inferior spikelets accumulate ethylene by promoting its biosynthesis. Polyamines compete and reroute ethylene metabolism, thus antagonizing the ethylene response. Meristem transition determination by FZP greatly affects the branching potential of panicles. FZP interacts with BR and auxin pathway components. OsEATB coordinately with GA affects the tillering and panicle branching. PA, polyamines; D-SAM, decarboxylated SAM; SAMDC, SAM decarboxylase. Arrows represent positive regulation; bar-headed lines represent negative regulation.
